panx1a (ZFIN:ZDB-GENE-040426-766)
Organism: Danio rerio
Type: Gene Ontology causal activity model

Annotated activities:
- panx1a has channel activity [direct assay: PMID 24194896]
- panx1a has gap junction hemi-channel activity [direct assay: PMID 19409451]
- panx1a has voltage-gated channel activity [direct assay: PMID 19701745]
- panx1a has wide pore channel activity [direct assay: PMID 22922822]
Other statements:
- panx1a (located in membrane) [direct assay: PMID 19701745]
- panx1a (located in plasma membrane) [direct assay: PMID 22922822]
- panx1a (located in ruffle membrane) [direct assay: PMID 22922822]